Camk2n2 (MGI:MGI:1920297)
GO-CAM causal activity model. Organism: Mus musculus.

Annotated activities:
- Camk2n2 has calcium-dependent protein kinase inhibitor activity [direct assay: PMID 23051746]